Coenzyme F0 biosynthesis in Mycolicibacterium paratuberculosis (strain ATCC BAA-968 / K-10) (Mycobacterium paratuberculosis)

Class: Cofactor biosynthesis

Member: FO synthase, gene fbiC (MAP_2611c), UniProt Q73WP9, EC 4.3.1.32, 2.5.1.147
  5-amino-6-(D-ribitylamino)uracil + L-tyrosine + S-adenosyl-L-methionine = 5-amino-5-(4-hydroxybenzyl)-6-(D-ribitylimino)-5,6-dihydrouracil + 2-iminoacetate + 5'-deoxyadenosine + L-methionine + H(+) [RHEA:55200]
  5-amino-5-(4-hydroxybenzyl)-6-(D-ribitylimino)-5,6-dihydrouracil + S-adenosyl-L-methionine = 7,8-didemethyl-8-hydroxy-5-deazariboflavin + 5'-deoxyadenosine + L-methionine + NH4(+) + H(+) [RHEA:55204]
  Cofactors: [4Fe-4S] cluster
